A KEGG ortholog group

[Functional classification]
KEGG Orthology (KO) > Brite Hierarchies > Protein families: metabolism > Peptidases and inhibitors
Peptidases and inhibitors > Peptidase inhibitors > Family I2: Kunitz - BPTI family

This ortholog is WAP, Kazal, immunoglobulin, Kunitz and NTR domain-containing protein.
KEGG ortholog K23621
Symbol: WFIKKN

[Genes in model organisms]
Homo sapiens (human): WFIKKN1, WFIKKN2
Mus musculus (house mouse): Wfikkn1, Wfikkn2
Rattus norvegicus (rat): Wfikkn2, Wfikkn1
Danio rerio (zebrafish): wfikkn1, wfikkn2a, wfikkn2b

[Cross-references]
GO: 0004867 0008191 0048019

[References]
Trexler M et al. A human protein containing multiple types of protease-inhibitory modules. Proc Natl Acad Sci U S A 98:3705-9 (2001) PMID:11274388
